A KEGG ortholog group

## Functional classification
* KEGG Orthology (KO) > Brite Hierarchies > Protein families: signaling and cellular processes > Antimicrobial resistance genes
* Enzymes > 2. Transferases > 2.7  Transferring phosphorus-containing groups > 2.7.1  Phosphotransferases with an alcohol group as acceptor > 2.7.1.119  this ortholog
* Antimicrobial resistance genes > Gene variants > Aminoglycoside resistance genes > O-Phosphotransferases

Name of this ortholog: hygromycin-B 7''-O-kinase
KEGG ortholog K17880
Symbol: hyg
EC: 2.7.1.119

## Cross-references
* GO: 0008904

## References
* Shaw KJ et al. Molecular genetics of aminoglycoside resistance genes and familial relationships of the aminoglycoside-modifying enzymes. Microbiol Rev 57:138-63 (1993) PMID:8385262
